cyclopiazonic acid biosynthetic gene cluster (FunBGCs FBGC00076)

Organism: Aspergillus oryzae NBRC 4177
Core enzymes: PKS-NRPS, PT (DMATS)

Genes, in cluster order
- cpaH (BAK26559.1; 509 aa, +): cytochrome P450 monooxygenase CpaH
- cpaO (BAK26560.1; 455 aa, +): FAD-linked oxidoreductase CpaO
- cpaD (BAK26561.1; 437 aa, -): DMATS-type prenyltransferase CpaD
- cpaA (BAK26562.1; 3907 aa, +): polyketide synthase-nonribosomal peptide synthetase CpaA

References: PMID 21608094, doi:10.1002/cbic.201000672